phenethylamine
organism not stated, Comparative Toxicogenomics Database, MeSH C029261

Interactions in context:
- MAOB protein results in decreased amination of phenethylamine (PMID 22023459)
- MAOB protein results in increased metabolism of phenethylamine (PMID 21405131)
- MAOB protein results in increased oxidation of phenethylamine (PMID 21923198)

Effects on cell and tissue processes:
- phenethylamine inhibits the reaction [Medetomidine inhibits the reaction [[Colforsin results in increased cAMP biosynthetic process] which results in increased abundance of Cyclic AMP]] (PMID 20217639)
